5-Acetylamino-6-formylamino-3-methyluracil
KEGG compound C16365
Also called: AFMU

Properties
- Formula: C8H10N4O4
- Exact mass: 226.0702
- Mol weight: 226.19

Reactions
- 1,7-Dimethylxanthine <=> 5-Acetylamino-6-formylamino-3-methyluracil (R07940, EC 2.3.1.5)
- 5-Acetylamino-6-formylamino-3-methyluracil <=> 5-Acetylamino-6-amino-3-methyluracil (R07941)

Pathways
- Caffeine metabolism (map00232)
- Metabolic pathways (map01100)
- Biosynthesis of secondary metabolites (map01110)

Cross-references
- CAS: 85438-96-6
- PubChem: 47205673
- ChEBI: 32643
- J-GLOBAL: J425.388D
